Kinetic measurements of one enzymatic reaction
Bacillus subtilis: DNA-directed RNA polymerase (EC 2.7.7.6), yonO (O31945). Source: Single-peptide DNA-dependent RNA polymerase homologous to multi-subunit RNA polymerase (PMID 28585540).
  forward direction; activated by DNA; rate law Michaelis-Menten; recombinant; 10 °C; Km(ATP) 1.8e-06 ± 7e-07 M
Ebola virus: RNA-directed RNA polymerase (EC 2.7.7.48), A0A068J9B1, VP35 (X5GXU1). Source: Remdesivir is a direct-acting antiviral that inhibits RNA-dependent RNA polymerase from severe acute respiratory syndrome coronavirus 2 with high potency (PMID 32284326).
  forward direction; rate law Michaelis-Menten; recombinant; pH 8, 30 °C; concentration(unknown compound) 1e-07 M, concentration(ATP) 0 to 1e-06 M, Vmax/Km(ATP) 1.1 ± 0.065, Vmax 0.8 ± 0.048, Km(ATP) 7.2e-07 ± 2.1e-07 M
Escherichia coli: DNA-directed RNA polymerase (EC 2.7.7.6). Source: Single-peptide DNA-dependent RNA polymerase homologous to multi-subunit RNA polymerase (PMID 28585540).
  forward direction; activated by DNA; rate law Michaelis-Menten; recombinant; 10 °C; Km(ATP) 6e-07 ± 2e-07 M
Lassa virus: RNA-directed RNA polymerase (EC 2.7.7.48), A0A097F4L1. Source: Remdesivir is a direct-acting antiviral that inhibits RNA-dependent RNA polymerase from severe acute respiratory syndrome coronavirus 2 with high potency (PMID 32284326).
  forward direction; rate law Michaelis-Menten; recombinant; pH 8, 30 °C; concentration(unknown compound) 2e-08 M, concentration(ATP) 0 to 1e-06 M, Vmax 0.57 ± 0.032, Km(ATP) 1.1e-07 ± 2e-08 M, Vmax/Km(ATP) 5.6 ± 0.96
SARS coronavirus: RNA-directed RNA polymerase (EC 2.7.7.48), rep (P0C6X7). Source: Remdesivir is a direct-acting antiviral that inhibits RNA-dependent RNA polymerase from severe acute respiratory syndrome coronavirus 2 with high potency (PMID 32284326).
  forward direction; rate law Michaelis-Menten; recombinant; pH 8, 30 °C; concentration(ATP) 0 to 1e-06 M, concentration(unknown compound) 1e-07 M, Vmax 0.73 ± 0.017, Vmax/Km(ATP) 25 ± 6.3, Km(ATP) 3e-08 ± 3e-09 M
SARS-CoV-2: RNA-directed RNA polymerase (EC 2.7.7.48), rep (P0DTD1). Source: Remdesivir is a direct-acting antiviral that inhibits RNA-dependent RNA polymerase from severe acute respiratory syndrome coronavirus 2 with high potency (PMID 32284326).
  forward direction; rate law Michaelis-Menten; recombinant; pH 8, 30 °C; Vmax/Km(ATP) 23 ± 4.4, Km(ATP) 3e-08 ± 3e-09 M, concentration(unknown compound) 1e-07 M, Vmax 0.75 ± 0.019, concentration(ATP) 0 to 1e-06 M
  forward direction; rate law Michaelis-Menten; recombinant; pH 8, 30 °C; Vmax/Km(ATP) 14 ± 1.3, Vmax 0.63 ± 0.019, concentration(unknown compound) 1e-07 M, Km(ATP) 4e-08 ± 6e-09 M, concentration(ATP) 0 to 1e-06 M
SARS-CoV-2: RNA-directed RNA polymerase (EC 2.7.7.48), rep (P0DTD1). Source: Remdesivir Is Effective in Combating COVID-19 because It Is a Better Substrate than ATP for the Viral RNA-Dependent RNA Polymerase (PMID 33283177).
  forward direction; recombinant; pH 7, 37 °C; concentration(ATP) 5e-06 to 0.0004 M, kcat 240 ± 30 s^-1, concentration(unknown compound) 1.25e-06 M, concentration(RNA) 1e-07 M, kcat/Km(ATP) 7.4e+05 ± 1.6e+05 M^-1 s^-1, Km(ATP) 0.00032 ± 5e-05 M

Reaction: ATP + RNA <-> Diphosphate + RNA (SABIO-RK)